GRK2 (G protein-coupled receptor kinase 2)
Homo sapiens, PhosphoSitePlus kinase-substrate dataset

Notation: residue and position, then seven residues on each side, with modifiable residues in lower case

Substrates (27):
- SMAD2 (SMAD family member 2): T197 LPPLDDYtHSIPENT (in vitro)
- ADRA1D (adrenoceptor alpha 1D): S334 HtFRssLsVRLLKFS in 7tm_1 (in vivo); S332 KGHtFRssLsVRLLK in 7tm_1 (in vivo); S300 KRERGKAsEVVLRIH in 7tm_1 (in vivo); S323 DGAHGMRsAKGHtFR in 7tm_1 (in vivo); S516 QLRAKVssLsHKIRA (in vivo); S518 RAKVssLsHKIRAGG (in vivo)
- TBXA2R (thromboxane A2 receptor): S357 RLPGSSDsRASASRA (in vivo); S239 AQQRPRDsEVEMMAQ in 7tm_1 (in vivo)
- KCNIP3 (potassium voltage-gated channel interacting protein 3): S95 FTkKELQsLYRGFKN (in vitro)
- GHSR (growth hormone secretagogue receptor): S252 GDAVVGAsLRDQNHK in 7tm_1 (in vivo)
- CLTB (clathrin light chain B): S205 LCDFNPksSkQCKDV in Clathrin_lg_ch (in vivo and in vitro)
- TP53 (tumor protein p53): T55 DDIEQWFtEDPGPDE in TAD2 (in vivo)
- SLC9A5 (solute carrier family 9 member A5): S712 EEEEsDssEtEKEDD (in vitro); S702 AVILTVEsEEEEEEs (in vitro); S711 EEEEEsDssEtEKED (in vitro); S709 sEEEEEEsDssEtEK (in vitro); T714 EEsDssEtEKEDDEG (in vitro)
- FZD6 (frizzled class receptor 6): S648 sVSESARsEGRIsPK (in vivo)
- CHRM2 (cholinergic receptor muscarinic 2): T287 KEssNDstsVsAVAs in 7tm_1 (in vitro); S294 tsVsAVAsNMRDDEI in 7tm_1 (in vitro); S288 EssNDstsVsAVAsN in 7tm_1 (in vitro); S283 QGEEKEssNDstsVs in 7tm_1 (in vitro); S234 NQDPVsPsLVQGRIV in 7tm_1 (in vitro); S290 sNDstsVsAVAsNMR in 7tm_1 (in vitro); T271 KAPRDPVtENCVQGE in 7tm_1 (in vitro); S309 tQDENtVstsLGHSK in 7tm_1 (in vitro); S232 VANQDPVsPsLVQGR in 7tm_1 (in vitro); T307 EItQDENtVstsLGH in 7tm_1 (in vitro); T302 NMRDDEItQDENtVs in 7tm_1 (in vitro); S282 VQGEEKEssNDstsV in 7tm_1 (in vitro); S311 DENtVstsLGHSKDE in 7tm_1 (in vitro); S250 PNNNNMPssDDGLEH in 7tm_1 (in vitro); S251 NNNNMPssDDGLEHN in 7tm_1 (in vitro); T310 QDENtVstsLGHSKD in 7tm_1 (in vitro); S286 EKEssNDstsVsAVA in 7tm_1 (in vitro)
- GPBAR1 (G protein-coupled bile acid receptor 1): S324 YHPSsQssVDLDLN_ (in vivo); S323 AYHPSsQssVDLDLN (in vivo); S321 SIAYHPSsQssVDLD (in vivo); S310 WGRASRDsPGPSIAY (in vivo)
- IGF1R (insulin like growth factor 1 receptor): S1278 EPGFREVsFyySEEN (in vivo)
- OPRD1 (opioid receptor delta 1): T361 RERVtACtPsDGPGG (in vivo); S363 RVtACtPsDGPGGGA (in vivo)
- NPFFR2 (neuropeptide FF receptor 2): S520 LKEttNssEI_____ (in vitro); T517 MEELKEttNssEI__ (in vitro); S519 ELKEttNssEI____ (in vitro); T516 VMEELKEttNssEI_ (in vitro)
- RAPGEF3 (Rap guanine nucleotide exchange factor 3): S108 GLGVHSRsQVVGICQ in DEP (in vitro)
- SNCA (synuclein alpha): S129 NEAyEMPsEEGyQDy in Synuclein (in vivo and in vitro)
- MSN (moesin): T558 LGRDKyKtLRQIRQG in ERM_C (in vivo)
- EDNRA (endothelin receptor type A): S391 LCCCCyQsKsLMtsV (in vivo); S393 CCCyQsKsLMtsVPM (in vivo); S397 QsKsLMtsVPMNGts (in vivo); T396 yQsKsLMtsVPMNGt (in vivo); S404 sVPMNGtsIQWKNHD (in vivo); T403 tsVPMNGtsIQWKNH (in vivo)
- MAPK14 (mitogen-activated protein kinase 14): T123 IVkCQkLtDDHVQFL in Pkinase (in vivo and in vitro)
- ADIPOR1 (adiponectin receptor 1): T24 AsNREADtVELAELG (in vitro); S7 _MSSHKGsVVAQGNG (in vitro); S205 EKVSRTFsKLDYSGI in HlyIII (in vivo); T53 PKAEEEQtCPVPQEE (in vitro)
- OPRL1 (opioid related nociceptin receptor 1): S346 LRRDVQVsDRVRsIA (in vivo); S351 QVsDRVRsIAKDVAL (in vivo); S363 VALACKtsETVPRPA (in vivo); T362 DVALACKtsETVPRP (in vivo)
- EZR (ezrin): T567 QGRDkyKtLRQIRQG in ERM_C (in vivo and in vitro)
- HRH1 (histamine receptor H1): S398 WKRLRsHsRQyVSGL in 7tm_1 (in vitro)
- RDX (radixin): T564 AGRDKyKtLRQIRQG in ERM_C (in vivo)
- ADRB2 (adrenoceptor beta 2): S396 GHQGtVPsDNIDsQG (in vivo and in vitro); S407 DsQGRNCstNDsLL_ (in vivo and in vitro); S411 RNCstNDsLL_____ (in vivo); S355 KAyGNGyssNGNtGE (in vivo); S401 VPsDNIDsQGRNCst (in vitro); S356 AyGNGyssNGNtGEQ (in vivo); T384 LCEDLPGtEDFVGHQ (in vitro)
- SSTR5 (somatostatin receptor 5): T333 GAKDADAtEPRPDRI (in vivo)
- OPRM1 (opioid receptor mu 1): S377 QNtRDHPstANtVDR (in vivo)
